One subsystem of OptFlux repository model iIN800, a genome-scale metabolic model of Saccharomyces cerevisiae S288C: 13 reactions and 9 genes.

- quinolinate_C7H5NO4 + 5-phospho-alpha-D-ribose 1-diphosphate_C5H13O14P3 → nicotinate D-ribonucleotide_C11H14NO9P + CO2_CO2 + diphosphate_H4O7P2 in the mitochondria. Nicotinate-nucleotide pyrophosphorylase [carboxylating] (EC 2.4.2.19), encoded by BNA6 [YFR047C].
- nicotinate D-ribonucleotide_C11H14NO9P + ATP_C10H16N5O13P3 → deamido-NAD(+)_C21H26N6O15P2 + diphosphate_H4O7P2 in the mitochondria. Nicotinamide-nucleotide adenylyltransferase 1 (EC 2.7.7.1), encoded by NMA1 [YLR328W].
- NH3_H3N + deamido-NAD(+)_C21H26N6O15P2 + ATP_C10H16N5O13P3 → AMP_C10H14N5O7P + NAD(+)_C21H27N7O14P2 + diphosphate_H4O7P2 in the mitochondria. Glutamine-dependent NAD(+) synthetase (EC 6.3.5.1), encoded by QNS1 [YHR074W].
- NAD(+)_C21H27N7O14P2 + ATP_C10H16N5O13P3 → ADP_C10H15N5O10P2 + NADP(+)_C21H28N7O17P3 in the mitochondria. NADH kinase POS5, mitochondrial (EC 2.7.1.86), encoded by POS5 [YPL188W].
- NADP(+)_C21H28N7O17P3 → NAD(+)_C21H27N7O14P2 + phosphate_H3O4P in the mitochondria. NADP phosphatase (EC 3.1.2.-), no gene assigned.
- NAD(+)_C21H27N7O14P2 → 5-deoxy-D-ribofuranos-5-yl-ADP_C15H23N5O14P2 + nicotinamide_C6H6N2O in the mitochondria. NAD+ nucleosidase, mitochondrial (EC 3.2.2.5), no gene assigned.
- nicotinamide_C6H6N2O ⇌ nicotinate_C6H5NO2 + NH3_H3N in the mitochondria. Nicotinamidase (EC 3.5.1.19), encoded by PNC1 [YGL037C].
- nicotinate_C6H5NO2 + 5-phospho-alpha-D-ribose 1-diphosphate_C5H13O14P3 → nicotinate D-ribonucleotide_C11H14NO9P + diphosphate_H4O7P2 in the mitochondria. Nicotinate phosphoribosyltransferase (EC 2.4.2.11), encoded by NPT1 [YOR209C].
- NAD(+)_C21H27N7O14P2 + ATP_C10H16N5O13P3 → ADP_C10H15N5O10P2 + NADP(+)_C21H28N7O17P3 in the mitochondria. ATP-NADH kinase (EC 2.7.1.-), encoded by YEF1 [YEL041W].
- NAD(+)_C21H27N7O14P2 + ATP_C10H16N5O13P3 → ADP_C10H15N5O10P2 + NADP(+)_C21H28N7O17P3 in the mitochondria. NAD(+) kinase (EC 2.7.1.23), encoded by UTR1 [YJR049C].
- phosphate_H3O4P + adenosine_C10H13N5O4 ⇌ alpha-D-ribose 1-phosphate_C5H11O8P + adenine_C5H5N5 in the mitochondria. Purine nucleoside phosphorylase (EC 2.4.2.1), encoded by PNP1 [YLR209C].
- guanosine_C10H13N5O5 + phosphate_H3O4P ⇌ alpha-D-ribose 1-phosphate_C5H11O8P + guanine_C5H5N5O in the mitochondria. Purine nucleoside phosphorylase (EC 2.4.2.1), encoded by PNP1 [YLR209C].
- nicotinamide mononucleotide_C11H15N2O8P + ATP_C10H16N5O13P3 → NAD(+)_C21H27N7O14P2 + diphosphate_H4O7P2 in the mitochondria. Nicotinamide-nucleotide adenylyltransferase 1 (EC 2.7.7.1), encoded by NMA1 [YLR328W].

Subsystem: Nicotinic acid synthesis from TRP